MEF2A
Type: protein
Organism: Homo sapiens
Identifier: Q02078
Protein name: Myocyte-specific enhancer factor 2A

Curated causal relations that act on it:
CAMK2D (Calcium/calmodulin-dependent protein kinase type II subunit delta) up-regulates MEF2A (indirect).
  Evidence (PMID 19725819; Homo sapiens): In response toincreases in intracellular Ca2+ levels, activated CaMKII translocates into the nucleus where it phosphorylates and deactivates HDAC4 which, as a result, dissociates from theDNA-binding domain of MEF2. This dissociation allows MEF2 to bind to its DNA-binding domain to activate transcription of the MEF2-dependent target gene products MyoD and myogenin

EP300 (Histone acetyltransferase p300) up-regulates MEF2A by binding.
  Evidence (PMID 11796223; Homo sapiens): Once released from associated repressors, MEF2 is bound by the p300 coactivator, which possesses histone acetyltransferase activity. Thus, the net result of CaMK signaling to MEF2 complexes is increased histone acetylation (Ac), which relaxes chromatin and stimulates MEF2 target gene transcription.

NFATC2 (Nuclear factor of activated T-cells, cytoplasmic 2) up-regulates MEF2A by binding.
  Evidence (PMID 11796223; Homo sapiens): Upon dephosphorylation by calcineurin, nfatc2, also referred to as nfatp/nfat1, translocates to the nucleus where it directly associates with mef2a and -d. Nfatc2 stimulates mef2-dependent transcription by facilitating recruitment of the p300 coactivator to mef2-response elements.

SMAD2 (SMAD family member 2) up-regulates MEF2A by binding; acting in SMAD2/SMAD4.
  Evidence (PMID 11160896; Mus musculus, C2C12 cell, myotube): Our studies indicate that smad2 and 4 (smad2/4) complexes cooperate with mef2 regulatory proteins in a gal4-based one-hybrid reporter gene assay.

CARM1 (Histone-arginine methyltransferase CARM1) up-regulates MEF2A by methylation.
  Evidence (PMID 29163212; Mus musculus, skeletal muscle): The first evidence alluding to a role of PRMTs in mediating skeletal muscle plasticity, specifically myogenesis, arose from the identification of CARM1 as a glucocorticoid receptor-interacting protein 1 (GRIP1) binding protein. (Chen et al., 2000). Here, GRIP1 and MEF2 were co-expressed in the nucleus during skeletal muscle differentiation. These initial findings led to an investigation that revealed that this methyltransferase was responsible for coactivating the transcription of myocyte enhancer factor-2C (MEF2C) via GRIP1

MAPK11 (Mitogen-activated protein kinase 11) up-regulates the activity of MEF2A by phosphorylation.
  Evidence (PMID 10330143; Homo sapiens): In this study, we demonstrate that among the different Mitogen-activated protein kinases, the MADS-box transcription factors MEF2A and MEF2C are preferentially phosphorylated and activated by the p38 subfamily members p38alpha and p38beta2.

MAPK14 (Mitogen-activated protein kinase 14) up-regulates the activity of MEF2A by phosphorylation at Thr312 (QATQPLAtPVVSVTT).
  Evidence (PMID 9858528; Homo sapiens): We show that mef2a, but not mef2b or mef2d, is a substrate for p38. Threonines 312 and 319 are the key regulatory phosphorylation sites by p38 in mef2a. Phosphorylation at these sites enhances transcriptional activity of mef2a

MAPK14 (Mitogen-activated protein kinase 14) up-regulates MEF2A by phosphorylation at Thr319 (TPVVSVTtPSLPPQG).
  Evidence (PMID 9858528; Homo sapiens): We show that mef2a, but not mef2b or mef2d, is a substrate for p38. Threonines 312 and 319 are the key regulatory phosphorylation sites by p38 in mef2a. Phosphorylation at these sites enhances transcriptional activity of mef2a

MAPK7 (Mitogen-activated protein kinase 7) up-regulates MEF2A by phosphorylation at Thr312 (QATQPLAtPVVSVTT), Thr319 (TPVVSVTtPSLPPQG), Ser355 (SALQGFNsPGMLSLG).
  Evidence (PMID 10849446; Homo sapiens, HeLa cell): We have previously shown that bmk1 regulates c-jun gene expression through direct phosphorylation and activation of transcription factor mef2c.Here, we demonstrate that, in addition to mef2c, bmk1 phosphorylates and activates mef2a and mef2d but not mef2b.The sites phosphorylated by activated bmk1 were mapped to ser-355, thr-312, and thr-319 of mef2a and ser-179 of mef2d both in vitro and in vivo.

PKCtheta/Nfix (complex: PRKCQ, NFIX) up-regulates the activity of MEF2A by phosphorylation.
  Evidence (PMID 20178747; Mus musculus, C2C12 cell): In the case of the MCK promoter, Nfix forms a complex with PKC theta that binds, phosphorylates, and activates MEF2A.

CABIN1 (Calcineurin-binding protein cabin-1) down-regulates MEF2A (indirect).
  Evidence (PMID 17172641; Homo sapiens): Thus, cabin1 recruits chromatin-modifying enzymes, both histone deacetylases and a histone methyltransferase, to repress mef2 transcriptional activity.

CDK4 (Cyclin-dependent kinase 4) down-regulates MEF2A by binding; acting in CyclinD/CDK4.
  Evidence (PMID 21902831; Homo sapiens): In contrast to cdk2, cyclin d/cdk4 blocks myod activity through an as yet unclear mechanism that may involve direct binding. Cyclin d/cdk4 can also block the activity of myogenin and all mef2 isoforms.

CyclinD/CDK4 (complex: CDK4, CCND1) down-regulates MEF2A by binding.
  Evidence (PMID 21902831; Homo sapiens): In contrast to cdk2, cyclin d/cdk4 blocks myod activity through an as yet unclear mechanism that may involve direct binding. Cyclin d/cdk4 can also block the activity of myogenin and all mef2 isoforms.

HDAC4 (Histone deacetylase 4) down-regulates MEF2A by binding.
  Evidence (PMID 10737771; Homo sapiens, muscle): We discovered that mef2 interacts with histone deacetylases (hdacs) 4 and 5, resulting in repression of the transcriptional activity of mef2.

HDAC5 (Histone deacetylase 5) down-regulates MEF2A by binding.
  Evidence (PMID 11062529; Homo sapiens): The histone deacetylase hdac-5, upon dephosphorylation and translocation to the nucleus, directly inactivates mef2, preventing myogenesis.

PHB2 (Prohibitin-2) down-regulates MEF2A by binding.
  Evidence (PMID 15173318; Mus musculus, C2C12 cell, muscle): Phb2 interacts with both myod and mef2, and represses both myod- and mef2-dependent gene transcription. Furthermore, binding of phb2 to both myod and mef2 significantly decreases upon myogenic differentiation.

CDK5 (Cyclin-dependent kinase 5) down-regulates the activity of MEF2A by phosphorylation at Ser408 (SIKSEPIsPPRDRMT).
  Evidence (PMID 12691662; Homo sapiens, cerebral cortical neuron): Cdk5-mediated inhibition of the protective effects of transcription factor mef2 in neurotoxicity-induced apoptosis.We have identified the prosurvival transcription factor mef2 as a direct nuclear target of cdk5. Cdk5 phosphorylates mef2 at a distinct serine in its transactivation domain to inhibit mef2 activity.

MAPK14 (Mitogen-activated protein kinase 14) acts, with unknown effect, on MEF2A by phosphorylation at Ser453 (PRQEMGRsPVDSLSS), Ser408 (SIKSEPIsPPRDRMT).
  Evidence (PMID 12586839; Homo sapiens, neuron, muscle): Thr-312 and thr-319 are known phosphorylation sites important for the increased transcriptional activation of mef2a by p38 mapk. Ser-453 and ser-479 are phosphorylated in vitro but were not important functionally
  Evidence (PMID 12586839; Homo sapiens, neuron, muscle): A p38 mapk-induced phosphopeptide with no mapk consensus the phosphorylation site is identified as ser-408